The role of USP7 in the Shoc2-ERK1/2 signaling axis and Noonan-like syndrome with loose anagen hair.
Source: Biofactoid, through Pathway Commons. Organism: Homo sapiens.
Genes (3): HUWE1, SHOC2, USP7
The pairs below are inferred automatically from reactions and complexes. Any citations are for those, not for the pair itself.

Binary relations derived from the pathway's reactions:
Each of SHOC2, USP7 changes the state of HUWE1.
Found in complexes with one another: SHOC2, USP7.